MNXR187045: reaction in the MetaNetX namespace

Reaction: H(+) (MNXM1) + 2 Reduced-ferredoxins (MNXM681091) + O2 (MNXM735438) + PG(18:2(9Z,12Z)/16:0) (MNXM7975) = 2 Oxidized-ferredoxins (MNXM588581) + 1-(9Z,12Z,15Z-octadecatrienoyl)-2-hexadecanoyl-sn-glycero-3-phospho-(1'-sn-glycerol) (MNXM9568) + 2 H2O (WATER)
Mass and charge balanced.

The same reaction in each source database:
- ModelSEED rxn46743: O2 + 2 H+ + 1-(9Z,12Z-octadecadienoyl)-2-hexadecanoyl-sn-glycero-3-phospho-(1'-sn-glycerol) + 2 Reduced-ferredoxins = 2 H2O + 1-(9Z,12Z,15Z-octadecatrienoyl)-2-hexadecanoyl-sn-glycero-3-phospho-(1'-sn-glycerol) + 2 Oxidized-ferredoxins
